D-threo-aldose 1-dehydrogenase
Rhea reaction RHEA:81523

Enzyme classification: EC 1.1.1.122, D-threo-aldose 1-dehydrogenase
Equation: L-galactose + NAD(+) = L-galactono-1,5-lactone + NADH + H(+)
Left side:
- L-galactose [L-galactopyranose]: CHEBI:37619; formula C6H12O6, charge 0; SMILES OC[C@@H]1OC(O)[C@@H](O)[C@H](O)[C@@H]1O
- NAD(+) [NAD(1−)]: CHEBI:57540; formula C21H26N7O14P2, charge -1; SMILES NC(=O)c1ccc[n+]([C@@H]2O[C@H](COP(=O)([O-])OP(=O)([O-])OC[C@H]3O[C@@H](n4cnc5c(N)ncnc54)[C@H](O)[C@@H]3O)[C@@H](O)[C@H]2O)c1
Right side:
- L-galactono-1,5-lactone: CHEBI:182410; formula C6H10O6, charge 0; SMILES O=C1O[C@@H](CO)[C@@H](O)[C@@H](O)[C@@H]1O
- NADH [NADH(2−)]: CHEBI:57945; formula C21H27N7O14P2, charge -2; SMILES NC(=O)C1=CN([C@@H]2O[C@H](COP(=O)([O-])OP(=O)([O-])OC[C@H]3O[C@@H](n4cnc5c(N)ncnc54)[C@H](O)[C@@H]3O)[C@@H](O)[C@H]2O)C=CC1
- H(+) [hydron]: CHEBI:15378; formula H, charge 1; SMILES [H+]
Reaction SMILES (left to right): OC[C@@H]1OC(O)[C@@H](O)[C@H](O)[C@@H]1O.NC(=O)C1=CC=C[N+]([C@@H]2O[C@H](COP(=O)([O-])OP(=O)([O-])OC[C@H]3O[C@@H](N4C=NC5=C4N=CN=C5N)[C@H](O)[C@@H]3O)[C@@H](O)[C@H]2O)=C1>>O=C1O[C@@H](CO)[C@@H](O)[C@@H](O)[C@@H]1O.NC(=O)C1=CN([C@@H]2O[C@H](COP(=O)([O-])OP(=O)([O-])OC[C@H]3O[C@@H](N4C=NC5=C4N=CN=C5N)[C@H](O)[C@@H]3O)[C@@H](O)[C@H]2O)C=CC1.[H+]
Status: approved, chemically balanced.
Gene Ontology function: GO:0047834 D-threo-aldose 1-dehydrogenase activity
Comment: RHEA:81523 part of RHEA:31559
Specific form of: a D-threo-aldose + NAD(+) = a D-threo-aldono-1,5-lactone + NADH + H(+) (RHEA:19645)

Enzymes curated in Swiss-Prot (5 proteins, 5 organisms):
- Homo sapiens (Human): HSD17B14, L-fucose dehydrogenase (Q9BPX1; physiological direction left-to-right; experimental; PMID:38944119)
- Oryctolagus cuniculus (Rabbit): HSD17B14, L-fucose dehydrogenase (A0AAT9JA24; physiological direction left-to-right; experimental; PMID:38944119)
- Rattus norvegicus (Rat): Hsd17b14, L-fucose dehydrogenase (A0A8I6GJ95; physiological direction left-to-right; experimental; PMID:38944119)
- Bos taurus (Bovine): HSD17B14, L-fucose dehydrogenase (Q9MYP6; by similarity)
- Mus musculus (Mouse): Hsd17b14, L-fucose dehydrogenase (E9Q3D4; by similarity)

Literature: PMID:38944119
